SEED subsystem: XXBOB2

Functional roles, each with the reactions it catalyses.

ATP phosphoribosyltransferase (EC 2.4.2.17)
  ATP + H+ + PRPP => PPi + Phosphoribosyl-ATP (rxn00789)
ATP phosphoribosyltransferase catalytic subunit (EC 2.4.2.17)
  ATP + H+ + PRPP => PPi + Phosphoribosyl-ATP (rxn00789)
ATP phosphoribosyltransferase regulatory subunit (EC 2.4.2.17)
  ATP + H+ + PRPP => PPi + Phosphoribosyl-ATP (rxn00789)

Class: Experimental Subsystems